Organism: Cronobacter sakazakii (strain ATCC BAA-894) (Enterobacter sakazakii)

Member: tRNA (guanine-N(7)-)-methyltransferase, gene trmB (ESA_00331), UniProt A7MLY2, EC 2.1.1.33
  guanosine(46) in tRNA + S-adenosyl-L-methionine = N(7)-methylguanosine(46) in tRNA + S-adenosyl-L-homocysteine [RHEA:42708]
  Evidence for the pathway: by sequence model

Pathway: N(7)-methylguanine-tRNA biosynthesis (trna modification) in Cronobacter sakazakii (strain ATCC BAA-894) (Enterobacter sakazakii).
